Recycling of folate (Thymidylate synthase cycle)

Organism: Cryptosporidium muris RN66
Source: Library of Apicomplexan Metabolic Pathways (LAMP)

Folic acid, also known as Vitamin B9 is important to several biological functions. The folate derivative, 5,10-methylene-tetrahydrofolate is essential for the synthesis of dTMP from dUMP and it is therefore crucial for DNA replication and cell division. Tetrahydrofolate is an essential substrate in the biosynthesis of amino acid, glycine. The de novo folate biosynthesis pathway is present in both Plasmodium falciparum and Toxoplasma gondii and the drugs targeting folate biosynthesis pathway has long been prescribed as anti-malarial agents. The enzymes for the biosynthesis of folate are absent in the genomes of Cryptosporidia. Thymidylate cycle, a part of folate pathway is present in Cryptosporidia. This plays important role in the generation of amino acid glycine and dTMP. Dihydrofolate reductase enzyme replenishes tetrahydrofolate from dihydrofolate for the above mentioned biosynthetic processes. The dihydrofolate reductase and thymidylate synthase activities are catalysed by a bifunctional enzyme in both P. falciparum and T. gondii. The orthologs of these bifunctional enzymes are also present in Cryptosporidium species. This suggests that in contrast to the ability of P. falciparum and T. gondii to de novo synthesise and salvage folate, Cryptosporidia only have the ability to salvage folate from host.

Sources and fates of metabolites:
- substrate Dihydrofolate, from Host
- substrate Serine, from Host
- product Glycine, used in Glycine and serine metabolism

Enzymes:
- Bifunctional dihydrofolate reductase/thymidylate synthase; EC Number: 1.5.1.3; 2.1.1.45; Gene id: CMU_010300
- Serine hydroxymethyltransferase; EC Number: 2.1.2.1; Gene id: CMU_026590
- Serine hydroxymethyltransferase; EC Number: 2.1.2.1; Gene id: CMU_026630
- Folate/biopterin (BT1 family) transporter; EC Number: none; Gene id: CMU_007860
